Pathway figure: DNASE2A deficiency causes an accumulation of phagocytosed dsDNA as well as nuclear dsDNA transported by autophagy into endolysosomal compartments
Paper: The Role of Nucleases and Nucleic Acid Editing Enzymes in the Regulation of Self-Nucleic Acid Sensing. Pauline Santa, et al. Front Immunol. 2021;12:629922. PMC7952454, F3
Possible Homo sapiens genes, matched automatically to the figure's text: AIM2, PLD3, PLD4, TLR9, TLR7, IL1B, CGAS, MYD88, IRF3, IFNG

Caption: DNASE2A deficiency causes an accumulation of phagocytosed dsDNA as well as nuclear dsDNA transported by autophagy into endolysosomal compartments. Such dsDNA can gain access to the cytosol and activate the cGAS/STING pathway (orange) that leads to the production of type I interferons (IFN-I), which ultimately causes the development of fatal autoimmunity. In the absence of IFN-I signaling DNASE2A deficiency will induce the development of rheumatoid arthritis which is mediated by TNFα, whose production is triggered by the cGAS/STING pathway, but also by IL-1β and IL-18 which are inflammatory cytokines produced upon the activation of the AIM2 inflammasome by cytosolic self-DNA. Finally, DNASE2A deficiency also induces aberrant activation of endolysosomal TLR (red) which contribute via the activation of the MyD88 to the production of autoantibodies. PLD3/4 are novel endolysosomal nucleases (green) involved in the degradation of ssDNA. Their deficiency induces an accumulation of ssDNA in endolysosomes that ultimately activates TLR9-MyD88-NFκB mediated inflammatory cytokine (IL-6 and IL-12) production, causing fatal autoimmunity.
